The Proposed Flagellar Biosynthesis Na+ Channel, FlhA (FlhA) Family (TC 1.A.104)

Transporter Classification Database family. Class 1: Channels/Pores; subclass 1.A: α-Type Channels.

The flagellar type III export apparatus utilizes ATP and the proton motive force (PMF) to transport flagellar proteins to the distal end of the growing flagellar structure for self-assembly. The transmembrane export gate complex is a H+-protein antiporter. Activity is greatly augmented by an associated cytoplasmic ATPase complex. Minamino et al. 2016 reported that the export gate complex can use the sodium motive force (SMF) in addition to the PMF to drive protein export. Protein export was considerably reduced in the absence of the ATPase complex and a pH gradient across the membrane, but Na+ increased it dramatically. Phenamil, a blocker of Na+ translocation, inhibited protein export. Overexpression of FlhA increased the intracellular Na+ concentration in the presence of 100 mM external NaCl but not in its absence, suggesting that FlhA acts as a Na+ channel. In wild-type cells, however, neither Na+ nor phenamil affected protein export, indicating that the Na+ channel activity of FlhA is suppressed by the ATPase complex. Minamino et al. 2016 proposed that the export gate by itself is a dual fuel engine that uses both the PMF and the SMF for protein export, and that the ATPase complex switches this dual fuel engine into a PMF-driven export machinery to become much more robust against environmental changes in external pH and Na+ concentration. Δpsi is required for efficient interaction between FliJ and FlhA to open the FlhA ion channel to conduct protons which drives flagellar protein export in a Δpsi-dependent manner (Minamino et al. 2021). A conserved GYXLI motif in FlhA is involved in dynamic domain motions of FlhA and is required for flagellar protein export (Minamino et al. 2022). The C-terminal cytoplasmic domain of FlhA (FlhAC) serves as a docking platform for export of substrates and flagellar chaperones, and it plays an important role in hierarchical protein targeting and export. FlhAC consists of domains D1, D2, D3, and D4 and adopts open and closed conformations. Gly-368 of Salmonella FlhA is located within the highly conserved GYXLI motif and is critical for the dynamic domain motions of FlhAC. Periodic conformational changes of the GYXLI motif induce a remodeling of hydrophobic side chain interaction networks in FlhAC and promote the cyclic open-close domain motions of FlhAC (Minamino et al. 2022).